3-Hydroxyoctodecanoyl-ACP (cpd11571) in ModelSEED biochemistry

formula C29H55N2O9PRS, charge -1, mass 639.0

Formed in:
- NADPH + H+ + 3-Oxooctodecanoyl-ACP <=> NADP + 3-Hydroxyoctodecanoyl-ACP (rxn05461, EC 1.1.1.0)
Consumed in:
- 3-Hydroxyoctodecanoyl-ACP <=> H2O + trans-Octodec-2-enoyl-ACP (rxn05462, EC 4.2.1.0)